methidathion
Homo sapiens, Comparative Toxicogenomics Database, MeSH C005828

Interactions in context:
- [enilconazole co-treated with methidathion] results in increased expression of CYP3A4 mRNA (PMID 25028461)
- [enilconazole co-treated with methidathion] results in increased activity of NR1I2 protein (PMID 25028461)
